MNXR95050: Tetrapeptide (LalaDgluMdapDala) transport via ABC system (periplasm)

Reaction: H(+) [side 1] + ADP [side 1] + L-alanine-D-glutamate-meso-2,6-diaminoheptanedioate-D-alanine [side 1] + phosphate [side 1] = ATP [side 1] + L-alanine-D-glutamate-meso-2,6-diaminoheptanedioate-D-alanine [side 2] + H2O [side 1]
Mass and charge balanced. Transport between compartments.
Compounds:
- H(+) (MNXM1; mnx:PROTON), H, charge 1, SMILES [H+]
- ADP (MNXM40333; chebi:456216), C10H12N5O10P2, charge -3, SMILES NC1=NC=NC2=C1N=CN2[C@@H]1O[C@H](COP(=O)([O-])OP(=O)([O-])[O-])[C@@H](O)[C@H]1O
- L-alanine-D-glutamate-meso-2,6-diaminoheptanedioate-D-alanine (MNXM59271; biggM:LalaDgluMdapDala), C18H30N5O9, charge -1, SMILES CC([NH3+])C(=O)NC(CCCC(NC(=O)CCC(NC(=O)C(C)[NH3+])C(=O)[O-])C(=O)[O-])C(=O)[O-]
- phosphate (MNXM9; chebi:43474), HO4P, charge -2, SMILES [H]OP(=O)([O-])[O-]
- ATP (MNXM3; chebi:30616), C10H12N5O13P3, charge -4, SMILES NC1=NC=NC2=C1N=CN2[C@@H]1O[C@H](COP(=O)([O-])OP(=O)([O-])OP(=O)([O-])[O-])[C@@H](O)[C@H]1O
- H2O (WATER; mnx:WATER), H2O, charge 0, SMILES [H]O[H]

The same reaction in each source database:
- BiGG 4PEPTabcpp (Tetrapeptide (LalaDgluMdapDala) transport via ABC system (periplasm)): L-alanine-D-glutamate-meso-2,6-diaminoheptanedioate-D-alanine [cytosol] + ADP C10H12N5O10P2 [cytosol] + H+ [cytosol] + Phosphate [cytosol] = ATP C10H12N5O13P3 [cytosol] + H2O H2O [cytosol] + L-alanine-D-glutamate-meso-2,6-diaminoheptanedioate-D-alanine [periplasm]
- ModelSEED rxn08008 (tetrapeptide (LalaDgluMdapDala) transport via ABC system (periplasm); 4PEPTabcpp; tetrapeptide (LalaDgluMdapDala) transport via ABC system): H2O [inside] + ATP [inside] + L-alanine-D-glutamate-meso-2,6-diaminoheptanedioate-D-alanine [outside] = ADP [inside] + Phosphate [inside] + H+ [inside] + L-alanine-D-glutamate-meso-2,6-diaminoheptanedioate-D-alanine [inside]
